FR 139317
Homo sapiens, Comparative Toxicogenomics Database, MeSH C079574

Interactions in context:
- FR 139317 inhibits the reaction [EDN1 protein results in decreased activity of Capsaicin] (PMID 9932722)
